Sucrose metabolism in Zymomonas mobilis subsp. mobilis (strain ATCC 10988 / DSM 424 / LMG 404 / NCIMB 8938 / NRRL B-806 / ZM1)

Class: Glycan biosynthesis

Member: Sucrose-6-phosphate hydrolase, gene sacA (Zmob_0361), UniProt F8DVG5, EC 3.2.1.26
  Hydrolysis of terminal non-reducing beta-D-fructofuranoside residues in beta-D-fructofuranosides.
  Location: Cytoplasm
